Pathway figure: Purine alkaloid metabolic pathway
Paper: Novel insight into theacrine metabolism revealed by transcriptome analysis in bitter tea (Kucha, Camellia sinensis). Songlin Wang, et al. Sci Rep. 2020;10:6286. PMC7156766, F5
Possible Homo sapiens genes, matched automatically to the figure's text: MT-ND2, MT-ND3, APRT

Caption: Purine alkaloid metabolic pathway. Dotted line indicates that some metabolites have been omitted. The column chart shown that the gene expression of three tea samples. The red genes play a synthetic role and the blue represent degradation. *SAMS, S-adenosylmethionine synthetase, APRT, adenine phosphoribosyltransferase; NK, nucleoside kinase; 5′-NT, 5′-nucleotidase; 3-NMT and 1-NMT, tea caffeine synthase (TCS); N-MeNase, N-methyl nucleosidase; CYP1A2, cytochrome P450 family 1 subfamily apolypeptide 2; ALN, allantoinase; URE, urease.
